AMP biosynthesis via de novo pathway in Staphylococcus aureus (strain COL)

Class: Purine metabolism

Sub-pathway: AMP from IMP
Step 1 of 2: Adenylosuccinate synthetase, gene purA (SACOL0018), UniProt Q5HJX8, EC 6.3.4.4
  IMP + L-aspartate + GTP = N(6)-(1,2-dicarboxyethyl)-AMP + GDP + phosphate + 2 H(+) [RHEA:15753]
  Cofactors: Mg(2+)
  Location: Cytoplasm
  Evidence for the pathway: by sequence model
Step 2 of 2: Adenylosuccinate lyase, gene purB (SACOL1969), UniProt Q5HEL4, EC 4.3.2.2
  N(6)-(1,2-dicarboxyethyl)-AMP => fumarate + AMP [RHEA:16853]
  (2S)-2-[5-amino-1-(5-phospho-beta-D-ribosyl)imidazole-4-carboxamido]succinate => 5-amino-1-(5-phospho-beta-D-ribosyl)imidazole-4-carboxamide + fumarate [RHEA:23920]
  Function: Catalyzes two reactions in de novo purine nucleotide biosynthesis. Catalyzes the breakdown of 5-aminoimidazole- (N-succinylocarboxamide) ribotide (SAICAR or 2-[5-amino-1-(5-phospho-beta-D-ribosyl)imidazole-4-carboxamido]succinate) to 5-aminoimidazole-4-carboxamide ribotide (AICAR or 5-amino-1-(5-phospho-beta-D-ribosyl)imidazole-4-carboxamide) and fumarate, and of adenylosuccinate (ADS or N(6)-(1,2-dicarboxyethyl)-AMP) to adenosine monophosphate (AMP) and fumarate.
